Relations of Homo sapiens VARS1 in KEGG, through Pathway Commons
These relations were computed from reaction records, so a cited paper may support only one of the underlying steps.

VARS1 catalyses a step that precedes the step catalysed by ACSL4; ACSM5; ACSS2; ADK; ADPGK; ASNS; ASS1; CARNS1; DCK; FBP1; GMPS; HLCS; LIPT1; NADSYN1; NME1; NME1-NME2; NME2; NME3; NME4; NME5; NME6; NME7; NT5C; PAPSS2; PKLR.
VARS1 catalyses a step that precedes the step catalysed by PKM; PPCS; SEPHS1; SLC27A5.